Mannosylfructose (cpd18050) in ModelSEED biochemistry

formula C12H22O11, charge 0; SMILES OC[C@H]1O[C@@](CO)(O[C@H]2O[C@H](CO)[C@@H](O)[C@H](O)[C@@H]2O)[C@@H](O)[C@@H]1O; InChIKey CZMRCDWAGMRECN-VJRJJCRKSA-N

Synonyms: Mannosucrose; beta-D-Fructofuranosyl-alpha-D-mannopyranoside; beta-D-fructofuranosyl alpha-D-mannopyranoside; beta-D-fructofuranosyl-alpha-D-mannopyranoside; mannosucrose

KEGG C18068; MetaCyc CPD-10684; ChEBI 51833

Formed in:
- H2O + Mannosylfructose 6-phosphate => Phosphate + Mannosylfructose (rxn13949, EC 3.1.3.79)
- H2O [inside] + ATP [inside] + Mannosylfructose [outside] => ADP [inside] + Phosphate [inside] + H+ [inside] + Mannosylfructose [inside] (rxn18494, EC 3.6.3.18)
- Mannosylfructose [outside] <=> Mannosylfructose [inside] (rxn29390)
- H+ [outside] + Mannosylfructose [outside] <=> H+ [inside] + Mannosylfructose [inside] (rxn29563)